APOBEC1: pathway-derived functional interactions
Reactome functional interaction network. Organism: Homo sapiens.

APOBEC1 acts on [catalysis, same complex, shared input] A1CF.